Organism: Homo sapiens
Location: Lipid droplet
General function: Involved in lipid binding
Specific function: Modulator of adipocyte lipid metabolism. Coats lipid storage droplets to protect them from breakdown by hormone- sensitive lipase (HSL). Its absence may result in leanness
Domains: Perilipin (PF03036)

Associated metabolites
Cyclic AMP

References
PMID 15489334, PMID 16572171, PMID 9521880

Protein: Perilipin-1 (gene PLIN1, UniProt O60240, HMDBP02663, locus 15q26); also called Lipid droplet-associated protein